MNXR129633: beta-lactamase

Reaction: cefadroxil + H2O = Substituted beta-amino acid
Not balanced or not checked.
EC numbers: 3.5.2.6 (beta-lactamase)

The same reaction in each source database:
- SABIO-RK 10343: H2O + Cefadroxil = Substituted beta-amino acid
